Left side:
- 1'-[1,2-di-(9Z-octadecenoyl)-sn-glycero-3-phospho]-3'-[1-(9Z-octadecenoyl)-2-hexadecanoyl-sn-glycero-3-phospho]-glycerol [1,1',2-trioleoyl-2'-palmitoyl-cardiolipin(2−)]: CHEBI:173221; formula C79H146O17P2, charge -2; SMILES CCCCCCCC/C=C\CCCCCCCC(=O)OC[C@H](COP(=O)([O-])OCC(O)COP(=O)([O-])OC[C@@H](COC(=O)CCCCCCC/C=C\CCCCCCCC)OC(=O)CCCCCCCCCCCCCCC)OC(=O)CCCCCCC/C=C\CCCCCCCC
- 1-(9Z-hexadecenoyl)-sn-glycero-3-phosphocholine [1-[(9Z)-hexadecenoyl]-sn-glycero-3-phosphocholine]: CHEBI:73851; formula C24H48NO7P, charge 0; SMILES CCCCCC/C=C\CCCCCCCC(=O)OC[C@@H](O)COP(=O)([O-])OCC[N+](C)(C)C
Right side:
- 1-(9Z-hexadecenoyl)-2-hexadecanoyl-sn-glycero-3-phosphocholine [1-palmitoleoyl-2-palmitoyl-sn-glycero-3-phosphocholine]: CHEBI:89731; formula C40H78NO8P, charge 0; SMILES CCCCCC/C=C\CCCCCCCC(=O)OC[C@H](COP(=O)([O-])OCC[N+](C)(C)C)OC(=O)CCCCCCCCCCCCCCC
- 1'-[1,2-di-(9Z-octadecenoyl)-sn-glycero-3-phospho]-3'-[1-(9Z-octadecenoyl)-sn-glycero-3-phospho]-glycerol [trioleoyl 2-monolysocardiolipin(2−)]: CHEBI:77259; formula C63H116O16P2, charge -2; SMILES CCCCCCCC/C=C\CCCCCCCC(=O)OC[C@@H](O)COP(=O)([O-])OCC(O)COP(=O)([O-])OC[C@@H](COC(=O)CCCCCCC/C=C\CCCCCCCC)OC(=O)CCCCCCC/C=C\CCCCCCCC
Reaction SMILES (left to right): CCCCCCCC/C=C\CCCCCCCC(=O)OC[C@H](COP(=O)([O-])OCC(O)COP(=O)([O-])OC[C@@H](COC(=O)CCCCCCC/C=C\CCCCCCCC)OC(=O)CCCCCCCCCCCCCCC)OC(=O)CCCCCCC/C=C\CCCCCCCC.CCCCCC/C=C\CCCCCCCC(=O)OC[C@@H](O)COP(=O)([O-])OCC[N+](C)(C)C>>CCCCCC/C=C\CCCCCCCC(=O)OC[C@H](COP(=O)([O-])OCC[N+](C)(C)C)OC(=O)CCCCCCCCCCCCCCC.CCCCCCCC/C=C\CCCCCCCC(=O)OC[C@@H](O)COP(=O)([O-])OCC(O)COP(=O)([O-])OC[C@@H](COC(=O)CCCCCCC/C=C\CCCCCCCC)OC(=O)CCCCCCC/C=C\CCCCCCCC
Status: approved, chemically balanced.

Enzymes curated in Swiss-Prot (1 proteins, 1 organisms):
- Saccharomyces cerevisiae (strain ATCC 204508 / S288c) (Baker's yeast): TAZ1, Tafazzin (Q06510; physiological direction left-to-right and right-to-left; experimental; PMID:29091407)

Literature: PMID:29091407

These participants make up RHEA:67820: 1'-[1,2-di-(9Z-octadecenoyl)-sn-glycero-3-phospho]-3'-[1-(9Z-octadecenoyl)-2-hexadecanoyl-sn-glycero-3-phospho]-glycerol + 1-(9Z-hexadecenoyl)-sn-glycero-3-phosphocholine = 1-(9Z-hexadecenoyl)-2-hexadecanoyl-sn-glycero-3-phosphocholine + 1'-[1,2-di-(9Z-octadecenoyl)-sn-glycero-3-phospho]-3'-[1-(9Z-octadecenoyl)-sn-glycero-3-phospho]-glycerol
Specific form of: 1'-[1,2-diacyl-sn-glycero-3-phospho],3'-[1-acyl-sn-glycero-3-phospho]-glycerol + a 1,2-diacyl-sn-glycero-3-phosphocholine = a cardiolipin + a 1-acyl-sn-glycero-3-phosphocholine (RHEA:33731)
